Toxicity of botulinum toxin type A (botA)

Organism: Homo sapiens
Source: Reactome R-HSA-5250968

Botulinum toxin type A (botA, also known as BoNT/A), a disulfide bonded heavy chain (HC) - light chain (LC) heterodimer ("dichain"), enters the gut typically as a result of consuming contaminated food (Hatheway 1995), as a complex with nontoxic nonhemagglutinin protein (NTNHA, encoded by the C. botulinum ntnha gene) and multiple copies of three hemagglutinin proteins (HA, encoded by the C. botulinum ha17, ha34, and ha70 genes) (Lee et al. 2013). The complex protects the toxin from degradation in the gut and mediates its association with the gut epithelium and transcytosis to enter the circulation. Recent studies in vitro raise the possibility that the toxin may also directly disrupt the basolateral membrane of the gut epithelium (Fujinaga et al. 2013). Circulating toxin molecules associate with gangliosides and synaptic vesicle protein 2 (SV2) exposed by exocytosis at a synapse of a target neuron in the neuromuscular junction (Yowler & Schengrund 2004; Dong et al. 2006). Vesicle recycling brings the toxin into the neuron where the vesicle is acidified (Sudhoff 2004). The lowered pH induces a conformational change in the toxin: its HC forms a passage in the vesicle membrane through which its LC is extruded into the neuronal cytosol and released by reduction of the HC - LC disulfide bond (Montal 2010). The cytosolic LC then catalyzes the cleavage of synaptosomal associated protein 25 (SNAP25) on the cytosolic face of the neuronal plasma membrane (Binz et al. 1994; Schiavo et al. 1993), thereby inhibiting synaptic vesicle fusion with the plasma membrane and exocytosis.
Evidence (PubMed): 20233039, 23239348, 8243676, 15217342, 8294407, 16543415, 24130488, 15514477, 8542759

Parent pathway: Clostridium neurotoxicity

Steps in order:

1. Transcytosis and dissociation of botA:NTNHA:HA
Inputs: BoNT/A:NTNHA:HA
Outputs: 3 ha70 + botA HC:LC dimer + ntnha + 3 ha17 + 6 HA1 (HA-33)
Compartment: extracellular region
The bacterial botA:NTNHA:HA (BoNT/A:NTNHA:HA) complex, consisting of a Botulinum toxin type A (botA) disulfide bonded heavy chain (HC) - light chain (LC) heterodimer ("dichain") associated with nontoxic nonhemagglutinin protein (NTNHA), three molecules of hemagglutinin (ha) 17, six of ha33, and three of ha70 (Lee et al. 2013), associates with the plasma membrane of a human cell (in vivo, the apical surface of a gut epithelial cell) and undergoes transcytosis. While the molecular details of transcytosis remain to be established definitively, the process enables the toxin heterodimer to cross the epithelial cell layer and enter the circulation (Fujinaga et al. 2013; Simpson 2004).
Where:
  BoNT/A:NTNHA:HA = complex of 3 ha70, botA HC:LC dimer, ntnha, 3 ha17, 6 HA1 (HA-33)
  botA HC:LC dimer = complex of BoNT/A LC:Zn2+ disulfide bonded, botA HC disulfide bonded
  BoNT/A LC:Zn2+ disulfide bonded = complex of Zn2+, botA LC disulfide bonded
  botA LC disulfide bonded: with L-cystine (cross-link) at 430
  botA HC disulfide bonded: with L-cystine (cross-link) at 454
Evidence (PubMed): 23239348, 24130488, 14744243
Next: step 2

2. botA HC:LC binds SV2A, B, or C and GT1b on the target cell surface
Inputs: botA HC:LC dimer [extracellular region] + SV2A,B,C [plasma membrane] + GT1b ganglioside [plasma membrane]
Outputs: BoNT/A:SV2:GT1b [plasma membrane]
The Botulinum toxin type A disulfide bonded heavy chain - light chain heterodimer (botA HC:LC, encoded by the C. botulinum botA gene) (Lacy et al. 1998) binds ganglioside GT1b and synaptic vesicle protein 2A (SV2A) on the plasma membrane of a human target cell. In vivo, this process specifically targets synapses at neuromuscular junctions, where toxin association with ganglioside may position it to bind efficiently to SV2A, SV2B, or SV2C when those proteins are exposed at the cell surface by exocytosis (Dong et al. 2006). In vitro, botA HC:LC can bind gangliosides in addition to GT1b but with lower affinity (Kozaki et al. 1998). Only GT1b binding is annotated here.
Where:
  SV2A,B,C = any of SV2A, SV2B, SV2C
  GT1b ganglioside = ganglioside GT1b
  BoNT/A:SV2:GT1b = complex of SV2A,B,C, botA HC:LC dimer, GT1b ganglioside
Evidence (PubMed): 9783750, 9712688, 16543415
Next: step 3

3. botA:SV2:GT1b internalized from target cell plasma membrane to synaptic vesicle membrane
Inputs: BoNT/A:SV2:GT1b [plasma membrane]
Outputs: BoNT/A:SV2:GT1b [synaptic vesicle membrane]
Synaptic vesicles re-form rapidly after exocytosis, carrying vesicle membrane proteins that had been exposed on the cell surface by exocytosis back into the cell (Sudhoff 2004). The botulinum toxin type A disulfide bonded heavy chain - light chain heterodimer (“dichain”) (botA HC:LC) bound to ganglioside GT1b and synaptic vesicle protein 2A, 2B, or 2C (SV2A, B, or C) is inferred to be taken up as well, delivering it to the re-formed synaptic vesicle.
Evidence (PubMed): 15217342
Next: step 4

4. botA HC transports botA LC from target cell synaptic vesicle membrane into cytosol
Inputs: BoNT/A:SV2:GT1b [synaptic vesicle membrane]
Outputs: SV2A,B,C [synaptic vesicle membrane] + BoNT Light chain Type A [cytosol] + GT1b ganglioside [synaptic vesicle membrane] + botA HC [synaptic vesicle membrane]
Catalyst: BoNT/A:SV2:GT1b [synaptic vesicle membrane], transmembrane protein transporter activity (active unit: botA HC disulfide bonded)
Activated by: H+ [synaptic vesicle lumen]
Acidification, a normal step in endocytosis causes a conformational change in the botulinum toxin type A disulfide bonded heavy chain - light chain heterodimer (“dichain”) (botA HC:LC) it contains, allowing the HC part of the toxin to function as a channel through which its LC part is extruded into the neuronal cytosol. The HC - LC disulfide bond is cleaved (Koriazova & Montal 2003; Montal 2010). Recent studies in vitro suggest that GT1b ganglioside associated with the toxin may play a role in this process (Sun et al. 2012).
Where:
  BoNT Light chain Type A = complex of botA LC, Zn2+
Evidence (PubMed): 20233039, 12459720, 22720883
Next: step 5

5. botA LC cleaves target cell SNAP25
Inputs: SNAP25 {S-palmitoyl-L-cysteine at 85, S-palmitoyl-L-cysteine at 88, S-palmitoyl-L-cysteine at 90, S-palmitoyl-L-cysteine at 92} [plasma membrane]
Outputs: SNAP25(1-197) {S-palmitoyl-L-cysteine at 85, S-palmitoyl-L-cysteine at 88, S-palmitoyl-L-cysteine at 90, S-palmitoyl-L-cysteine at 92} [plasma membrane] + SNAP25(198-206) [cytosol]
Catalyst: BoNT Light chain Type A [cytosol], metalloendopeptidase activity (EC 3.4.24.-)
Botulinum toxin type A light chain (botA LC), in the cytosol of a target cell, catalyzes the removal of a carboxyterminal peptide from synaptosomal-associated protein 25 (SNAP25). botA LC is a zinc metalloprotease (Binz et al. 1994; Schiavo et al. 1993). SNAP25 is associated with the cytosolic face of the target cell plasma membrane where it forms part of a complex required for synaptic vesicle docking and exocytosis. Its cleavage by botulinum toxin blocks synaptic vesicle fusion with the plasma membrane and neurotransmitter release and in vivo leads to a long lasting flaccid paralysis (Sudhof et al, 1993; Sudhof 2004).
Evidence (PubMed): 8402889, 8243676, 15217342, 8294407

Participating genes (4): SNAP25, SV2A, SV2B, SV2C
Clostridium botulinum genes: HA-33, botA, ha17, ha70, ntnha